microRNA: hsa-miR-15a-3p
Species: Homo sapiens
Database: DIANA-TarBase

Experimentally supported targets (90):
ACSL3, ADAR, ADI1, ADORA2B, AMMECR1, ANPEP, ARMCX1, ARNT, ARPP19, ATG2A, ATL2, ATP2A2, ATXN2L, C6orf62, CALR, CASP8AP2, CCL22, CDC42SE2, CNOT1, COL5A2, COPA, CYBRD1, DHCR24, DHX15, DNAJB1,
ELP2, EPAS1, EXT1, FBXL5, FOSL1, GAA, H1-5, HK1, HNRNPM, HSPA5, IER3IP1, JARID2, JUN, KLHL18, LARP1, LMNB1, MAGED1, MAP4K1, MCL1, MDM2, MINK1, MKNK2, MMACHC, MYC, NAMPTP1,
NTN4, PABPC1, PALM2AKAP2, PDE4DIP, PGM3, PHB1, PHF19, PNRC2, PPP6C, PREX1, PRPF8, PSMD1, RBPJ, RERE, RLIM, RPLP1, RPN2, SBNO1, SHC1, SLFN11, SMAD3, SP100, SRM, SSR3, SYNE2,
TAF8, TAPBP, TIMP2, TMEM64, TNFAIP3, TRIM32, TXNIP, UBR4, USP22, USP9X, UTP20, VCP, WDR1, ZC3H12A, ZMYM5
